MNXR129484: alcohol dehydrogenase [NAD(P)+]

Reaction: NADH + H(+) + heptanal = heptan-1-ol + NAD(+)
Mass and charge balanced.
Compounds:
- NADH (MNXM10; chebi:57945), C21H27N7O14P2, charge -2, SMILES NC(=O)C1=CN([C@@H]2O[C@H](COP(=O)([O-])OP(=O)([O-])OC[C@H]3O[C@@H](N4C=NC5=C4N=CN=C5N)[C@H](O)[C@@H]3O)[C@@H](O)[C@H]2O)C=CC1
- H(+) (MNXM1; mnx:PROTON), H, charge 1, SMILES [H+]
- heptanal (MNXM8711; chebi:34787), C7H14O, charge 0, SMILES CCCCCCC=O
- heptan-1-ol (MNXM18347; chebi:43003), C7H16O, charge 0, SMILES CCCCCCCO
- NAD(+) (MNXM8; chebi:57540), C21H26N7O14P2, charge -1, SMILES NC(=O)C1=CC=C[N+]([C@@H]2O[C@H](COP(=O)([O-])OP(=O)([O-])OC[C@H]3O[C@@H](N4C=NC5=C4N=CN=C5N)[C@H](O)[C@@H]3O)[C@@H](O)[C@H]2O)=C1
EC numbers: 1.1.1.2 (alcohol dehydrogenase (NADP(+))); 1.1.1.71 (alcohol dehydrogenase [NAD(P)(+)])

The same reaction in each source database:
- SABIO-RK 10154: NADH + H+ + Heptanal = NAD+ + Heptanol
- ModelSEED rxn36095 (alcohol dehydrogenase [NAD(P)+]; ALCOHOL-DEHYDROGENASE-NADP+-RXN.c.metaexp.CPD-7620_CPD-9057_NAD_NADH; alcohol dehydrogenase [NAD(P)]; alcohol:NAD(P)+ oxidoreductase; aldehyde reductase (NADPH/NADH); retinal reductase): NAD + heptanol = NADH + H+ + Heptanal
